CPD-18077 (cpd36696) in ModelSEED biochemistry

formula C92H153N4O72R2, charge 1; SMILES *[NH2+][C@@H](CC(=O)N[C@@H]1O[C@H](CO)[C@@H](O[C@@H]2O[C@H](CO)[C@@H](O[C@@H]3O[C@H](CO[C@H]4O[C@H](CO[C@H]5O[C@H](CO)[C@@H](O)[C@H](O)[C@@H]5O[C@H]5O[C@H](CO)[C@@H](O)[C@H](O)[C@@H]5O)[C@@H](O)[C@H](O[C@H]5O[C@H](CO)[C@@H](O)[C@H](O)[C@@H]5O[C@H]5O[C@H](CO)[C@@H](O)[C@H](O)[C@@H]5O)[C@@H]4O)[C@@H](O)[C@H](O[C@H]4O[C@H](CO)[C@@H](O)[C@H](O)[C@@H]4O[C@H]4O[C@H](CO)[C@@H](O)[C@H](O)[C@@H]4O[C@H]4O[C@H](CO)[C@@H](O)[C@H](O[C@H]5O[C@H](CO)[C@@H](O)[C@H](O[C@H]6O[C@H](CO)[C@@H](O)[C@H](O)[C@H]6O[C@H]6O[C@H](CO)[C@@H](O)[C@H](O)[C@H]6O)[C@H]5O)[C@@H]4O)[C@@H]3O)[C@H](O)[C@H]2NC(C)=O)[C@H](O)[C@H]1NC(C)=O)C(*)=O

Synonyms: Glc3Man9(GlcNAc)2-[protein]; N(4)-(alpha-D-Glc-(1->2)-alpha-D-Glc-(1->3)-alpha-D-Glc-(1->3)-alpha-D-Man-(1->2)-alpha-D-Man-(1->2)-alpha-D-Man-(1->3)-[alpha-D-Man-(1->2)-alpha-D-Man-(1->3)-[alpha-D-Man-(1->2)-alpha-D-Man-(1->6)]-alpha-D-Man-(1->6)]-beta-D-Man-(1->4)-beta-D-GlcNAc-(1->4)-alpha-D-GlcNAc)-L-asparaginyl residue; N(4)-(alpha-D-Glc-(1->2)-alpha-D-Glc-(1->3)-alpha-D-Glc-(1->3)-alpha-D-Man-(1->2)-alpha-D-Man-(1->2)-alpha-D-Man-(1->3)-[alpha-D-Man-(1->2)-alpha-D-Man-(1->3)-[alpha-D-Man-(1->2)-alpha-D-Man-(1->6)]-alpha-D-Man-(1->6)]-beta-D-Man-(1->4)-beta-D-GlcNAc-(1->4)-beta-D-GlcNAc)-L-asparaginyl residue; [(glucosyl)3(mannosyl)9(N-acetylglucosaminyl)2]-L-asparaginyl-[protein]; an [alpha-D-Glc-(1->2)-alpha-D-Glc-(1->3)-alpha-D-Glc-(1->3)-alpha-D-Man-(1->2)-alpha-D-Man-(1->2)-alpha-D-Man-(1->3)-{alpha-D-Man-(1->2)-alpha-D-Man-(1->3)-[alpha-D-Man-(1->2)-alpha-D-Man-(1->6)]-alpha-D-Man-(1->6)}-beta-D-Man-(1->4)-beta-D-GlcNAc-(1->4)-beta-D-GlcNAc]-N-Asn-[protein]

MetaCyc CPD-18077; ChEBI 132537

Formed in:
- Protein-L-Asparagine + CPD-18076 <=> H+ + Dolichyl diphosphate + CPD-18077 (rxn47995)
- Protein-L-Asparagine [inside] + CPD-18076 [inside] <=> H+ [inside] + Dolichyl diphosphate [outside] + CPD-18077 [inside] (rxn59360)
Consumed in:
- H2O + CPD-18077 <=> beta-D-Glucose + Glc2Man9GlcNAc2-proteins (rxn42227, EC 3.2.1.106)